2-Naphthoyl-CoA (cpd09823) in ModelSEED biochemistry

formula C32H38N7O17P3S, charge -4, mass 918.0; SMILES CC(C)(COP(=O)([O-])OP(=O)([O-])OC[C@H]1O[C@@H](n2cnc3c(N)ncnc32)[C@H](O)[C@@H]1OP(=O)([O-])[O-])[C@@H](O)C(=O)NCCC(=O)NCCSC(=O)c1ccc2ccccc2c1; InChIKey DPWZDDZXXDPFNM-YGFBVEKBSA-J

Synonyms: 2-naphthoayl-coenzyme A

KEGG C14120; MetaCyc CPD-15896

Formed in:
- CoA + Naphthyl-2-oxomethyl-succinyl-CoA <=> Succinyl-CoA + 2-Naphthoyl-CoA (rxn04717, EC 2.3.1.-)
- ATP + CoA + 2-Naphthoic acid <=> PPi + AMP + 2-Naphthoyl-CoA (rxn46755)
Consumed in:
- H2O + 2-Naphthoyl-CoA => CoA + H+ + 2-Naphthoic acid (rxn07671, EC 2.8.3.-)
- 2-Naphthoyl-CoA + Donor-H2 <=> Acceptor + 5,6-dihydro-2-naphthoyl-CoA (rxn45182)